Curated chemical-gene interactions, Comparative Toxicogenomics Database (part 1 of 4)
Organism: Rattus norvegicus

The compound results in decreased expression of mRNA:
- Abat, Abcd3, Acaa2, Acad8, Acadl, Acadm, Acads, Acadsb, Acadvl, Acat1, Aco1, Aco2, Acot1, Acot12, Acot3, Acot4, Acot5, Acot7, Acot8, Acox2, Acox3, Acsl1, Acsm2, Acsm3, Acsm5, Acss2, Acss3, Acy1, Acyp2, Adh1c, Adh4, Adh7, Afmid, Agpat1, Agpat3, Agps, Akr1a1, Akr1b10, Alas1, Aldh1a3, Aldh1b1, Aldh2, Aldh3a2, Aldh4a1, Aldh5a1, Aldh7a1, Aldh9a1, Amacr, Angptl4, Aoc3, Aox1, Apoa2, Apoc3, Atp6v0d1, Atp6v0e2, Atp6v1a, Atp6v1c2, Atp6v1g2, Atp6v1g3, Auh, Baat, Bcat2, Bckdhb, Bdh2, Cat, Crat, Cbs, Cmpk2, Cndp2, Colec11, Cpt1a, Cpt2, Cth, Ctps2, Cyp27a1, Cyp4a8, Cyp8b1, Dao, Decr2, Dgkg, Dgkz, Dhrs4, Dhtkd1, Dld, Dmgdh, Dpyd, Ech1, Eci1, Eci2, Ehhadh, Elovl5, Eno1, Eno3, Enpp1, Enpp3, Entpd5, Entpd8, Ephx2, Fabp1, Fabp7, Fads2, Fh, Gadl1, Gamt, Gatm, Gcat, Gclc, Gcsh, Gk, Gldc, Glyctk, Gnmt, Grhpr, Gss, Hadh, Hadha, Hadhb, Hal, Hao1, Hao2, Hibadh, Hibch, Hmgcs2, Hsd17b12, Hsd17b4, Hyi, Idh2, Idh3b, Idh3g, Itgb5, Ivd, Kmo, Kyat3, Kynu, L2hgdh, L3hypdh, Lclat1, Ldhb, Ldhd, Maoa, Maob, Mat2a, Mbl1, Mccc1, Mcee, Mdh1, Mdh2, Me1, Mecr, Mgll, Mlycd (PMID 36868495)
- Mmut, Mpv17l, Mrpl12, Mrpl15, Mrpl16, Mrpl18, Mrpl34, Mrps9, Nme3, Nt5e, Nudt12, Nudt7, Ogdh, Otc, Oxct1, Pah, Pc, Pcca, Pccb, Pecr, Pex10, Pex12, Pex13, Pex19, Pex26, Pex5, Pex7, Pfkm, Pgam2, Pklr, Plin2, Pnp, Pparg, Ppt1, Prodh1, Prodh2, Prps2, Psat1, Pxmp2, Pxmp4, Rxra, Rxrb, Rxrg, Sat2, Scp2, Sdha, Sdhc, Sdhd, Shmt1, Slc27a1, Slc27a2, Slc39a8, Sms, Sod1, Sucla2, Suclg1, Tk2, Tkfc, Tpi1, Uroc1 (PMID 36868495)
- Acp5, Angpt2, Apoc1, Aqp1, Cflar, Cxcl12, Elk3, Fosl2, Hapln3, Hmox1, Kifap3, Opcml, Pitx2, Pld1, Ptpn3, Vegfa, Vldlr, Vwa1, Wnt4 (PMID 25972201)
- Cyp1a2, Cyp2b3, Cyp2c11, Cyp2c22, Cyp2e1, Cyp2f4, Cyp3a23-3a1, CYP3A7, Cyp4f1, Gsr (PMID 16771604)
- Abcc2, Slco1b2 (PMID 17329856)
- Bcl2, Bcl2l1 (PMID 19220725)
- Cldn1, Tjp1 (PMID 33276066)
- Ins1, Ins2 (PMID 32128977)
- Nfkb1, Ocln (PMID 29027214)
- Ddah1 (PMID 29523851)
- Igf1 (PMID 23142791)
- Nfe2l2 (PMID 28648817)
- Npr1 (PMID 15053815)
- Ptafr (PMID 9065783)
- Ptgs1 (PMID 25168850)
- Ptgs2 (PMID 18096423)
- Tnf (PMID 12467913)

The compound results in increased expression of mRNA:
- Aacs, Acaca, Acat2, Acsl5, Agpat2, Agpat4, Akr1b15, Alas2, Aldh18a1, Aldh3b1, Alox15, Aoc1, Aox4, Apoa5, Aqp7, Arg1, Asns, Atg7, Atp6ap1, Atp6v0a1, Atp6v1b2, Bpgm, C3, Cd14, Clec7a, Cndp1, Cp, Ctps1, Ctsl, Ctss, Dbi, Dctpp1, Dgkh, Dhodh, Dut, Dync1h1, Dync1li2, Entpd4, Fabp4, Fabp5, Far1, Fasn, Fcgr3a, Gnpat, Got1, Gpat4, Gpt2, Hgs, Hmgcs1, Itgam, Itgav, Itgb1, Itgb2, Kyat1, Ldha, Lpin3, Lpl, Mpv17l2, Ncf4, Ncoa4, Nme1, Nme2, Nme4, Nos3, Nt5c2, Nt5c3b, Olr1, Paox, Pex2, Pgam1, Plpp5, Pmvk, Psph, Pycr2, Rac1, Rpl11, Rpl12, Rpl18, Rpl21, Rpl23, Rpl23a, Rpl24, Rpl26, Rpl28, Rpl3, Rpl32, Rpl34, Rpl5, Rpl6, Rplp0, Rps15, Rps15a, Rps16, Rps23, Rps24, Rps27a, Rps28, Rps3, Rps5, Rps8, Rps9, Rrm1, Sat1, Scarb1, Scd2, Sdsl, Slc39a14, Slc7a11, Sod2, Stx18, Tap2, Tdo2, Tfrc, Tk1, Tuba4a, Tubb2a, Tubb4b, Tubb5, Tubb6, Tyms, Umps, Upp1, Xdh (PMID 36868495)
- Cbr1, Cdc42, Col3a1, Crot, Cyb5a, Cyb5r3, Cyp19a1, Cyp27a1, Cyp3a9, Cyp4f6, Dhfr, Dnaja2, Dnajb1, Fdxr, Fkbp1a, Fkbp2, Fos, G6pd, Gpx3, Gsk3b, Gsta3, Gstm1, Gsta5, Gstm2, Hspb1, Igf1r, Map2k1, Me1, Nfkbia, Pdcd10, Ptgs1, Rps6kb1, Scd, Sod1, Srd5a1, Stat5b, Sult1a1, Tgfb3, Ugt2b, Vim, Wee1 (PMID 18299717)
- Cyp1a1, Cyp1b1, Ddit3, Dio2, Gadd45a, Gosr1, Ifrd1, Myc, Nat1, Nup58, Phgdh, Ppp1r15a, Slc3a2, Slc7a1, Slc7a5, Trib3, Vegfa, Zeb1 (PMID 16184411)
- Adam10, Cd44, Hspg2, Itga1, Itgae, Mmp10, Mmp11, Pecam1 (PMID 16771604)
- Bcl2, Casp9, Gpx1, Tlr2, Tp53 (PMID 29027214)
- Casp1, Il18, Il18bp, Il18r1, Il18rap (PMID 18996434)
- Ccl2, Icam1, Ikbkb, Vcam1 (PMID 23892052)
- Cxcl2, Il1b, Il1r2, Tnf (PMID 11950807)
- Fgf2, Pdgfra, Pdgfrb, Tgfbr3 (PMID 17440234)
- Hmgb1, Il17a, Nlrp3 (PMID 37676835)
- Bak1, Bax (PMID 19220725)
- Casp3, Egfr (PMID 29523851)
- Ccn2, Tgfb1 (PMID 12077510)
- Cxcl1 (PMID 16328016)
- Hmox1 (PMID 25110317)
- Hspa5 (PMID 18799549)
- Nfkbib (PMID 37483153)
- Nos2 (PMID 10210152)
- Ptgs2 (PMID 15104355)
- Rela (PMID 30580614)

The compound results in increased expression of protein:
- Casp3, Il6, Rela (PMID 28648817)
- Ccl2, Il12b, Il1a (PMID 25051504)
- Cd48, Epha5, Hgf (PMID 38701902)
- Nos3, Slc12a1, Slc9a3 (PMID 15053815)
- Agt, Ren (PMID 27645307)
- Ece1, Nos2 (PMID 11145282)
- Gstt1, Gstt2 (PMID 9729437)
- Ifng, Il18 (PMID 18996434)
- Il4, Mmp9 (PMID 29523851)
- Insr, Slc2a2 (PMID 32128977)
- Mpo, Tnf (PMID 12024109)
- Cdkn1a (PMID 11170841)
- Ctnnb1 (PMID 16818512)
- Cxcl1 (PMID 16328016)
- Edn1 (PMID 10423059)
- Ikbkb (PMID 23892052)
- Il1b (PMID 16133968)
- Lep (PMID 16280098)
- Ptgs2 (PMID 12428691)
- Sod2 (PMID 22653900)
- Timp2 (PMID 16934674)

The compound results in decreased expression of protein:
- Adcy6, Aqp2, Gnas (PMID 15579502)
- Cldn1, Ocln, Tjp1 (PMID 33276066)
- Abcc2, Slco1b2 (PMID 17329856)
- Capn1, Capn2 (PMID 28342779)
- Nos2, Ptgs2 (PMID 15067210)
- Birc5 (PMID 17654042)
- Cat (PMID 12500499)
- Il4 (PMID 10423059)
- Kcnn4 (PMID 32128977)
- Mmp14 (PMID 16934674)
- Nqo1 (PMID 30580614)
- Tnf (PMID 12467913)
- Vegfa (PMID 38701902)

The compound results in decreased activity of protein:
- Alox12, Alox5 (PMID 3928952)
- Casp3, Casp8 (PMID 19615346)
- Cat, Gsr (PMID 12566098)
- Ptgs1, Ptgs2 (PMID 9258749)
- Sod1, Sod2 (PMID 11523592)
- Abcc1 (PMID 12893836)
- Abcc2 (PMID 16026004)
- Akr1c14 (PMID 1922097)
- Faah (PMID 12751821)
- Mmp9 (PMID 10231640)
- Nos3 (PMID 25110317)
- Ren (PMID 439781)
- Slco1a1 (PMID 11883641)

The compound results in increased activity of protein:
- Casp3, Nos2 (PMID 10192188)
- Mmp2, Mmp9 (PMID 10878458)
- Ppara, Pparg (PMID 11755111)
- Casp9 (PMID 16184425)
- Cat (PMID 16169175)
- Ece1 (PMID 16280098)
- Mpo (PMID 10210152)
- Ptgs1 (PMID 20361948)
- Ptgs2 (PMID 16818512)
- Xdh (PMID 12498302)

The compound affects the expression of mRNA:
- Acsl4, Hoga1, Phgdh, Phyh, Sardh (PMID 36868495)

The compound results in increased secretion of protein:
- Il1b, Il6, Tnf (PMID 21451212)
- Btc (PMID 32128977)

The compound results in decreased phosphorylation of protein:
- Atf2, Elk1 (PMID 32128977)
- Akt1 (PMID 38701902)

The compound affects the localization of protein:
- Aqp2 (PMID 15579502)
- Bax (PMID 19220725)
- Nfe2l2 (PMID 25110317)

The compound affects the expression of protein:
- Ccl5, Il10 (PMID 25051504)
- Ptgs2 (PMID 9502396)

The compound results in decreased activity of:
- Kng1 (PMID 1334751)
- Tnf (PMID 15086448)

The compound results in decreased secretion of protein:
- Ins1 (PMID 32128977)

The compound results in decreased expression of:
- Ptgs1 (PMID 17245358)

The compound results in increased expression of:
- Ptgs2 (PMID 16259740)

The compound results in increased phosphorylation of protein:
- Src (PMID 33276066)

The compound results in decreased expression of mRNA alternative form:
- Vegfa (PMID 16799050)

The compound results in decreased susceptibility to protein:
- Vgf (PMID 20805684)

Interactions in context:
- [the compound results in decreased activity of ABCC1 protein] which results in increased uptake of Vincristine (PMID 12893836)
- aliskiren inhibits the reaction [the compound results in increased expression of AGT protein] (PMID 27645307)
- Famotidine inhibits the reaction [the compound results in increased expression of AGT protein] (PMID 27645307)
- the compound inhibits the reaction [Angiotensin-Converting Enzyme Inhibitors results in increased expression of AGT protein alternative form] (PMID 6753910)
- Duloxetine Hydrochloride inhibits the reaction [the compound results in decreased phosphorylation of AKT1 protein] (PMID 38701902)
- the compound inhibits the reaction [COL2A1 results in increased expression of AKT1 protein] (PMID 35446470)
- the compound results in increased expression of and results in decreased phosphorylation of AKT1 protein (PMID 32128977)
- the compound inhibits the reaction [Carrageenan results in decreased expression of ALB protein] (PMID 34789018)
- the compound inhibits the reaction [COL2A1 results in increased activity of ALOX5 protein] (PMID 35446470)
- [tepoxalin results in decreased activity of ALOX5 protein] inhibits the reaction [the compound results in increased abundance of Leukotriene B4] (PMID 9223651)
- [zileuton results in decreased activity of ALOX5 protein] inhibits the reaction [the compound results in increased abundance of Leukotriene B4] (PMID 9223651)
- the compound inhibits the reaction [APP protein results in increased uptake of Calcium] (PMID 18648507)
- Melatonin inhibits the reaction [the compound results in increased expression of BAK1 mRNA] (PMID 19220725)
- the compound inhibits the reaction [COL2A1 results in decreased expression of BAX protein] (PMID 35446470)
- the compound inhibits the reaction [Hydrogen Peroxide affects the expression of BAX mRNA] (PMID 17570061)
- the compound inhibits the reaction [Hydrogen Peroxide affects the expression of BAX protein] (PMID 17570061)
- Melatonin inhibits the reaction [the compound affects the localization of BAX protein] (PMID 19220725)
- Melatonin inhibits the reaction [the compound results in increased expression of BAX mRNA] (PMID 19220725)
- the compound inhibits the reaction [COL2A1 results in increased expression of BCL2 protein] (PMID 35446470)
- the compound inhibits the reaction [Hydrogen Peroxide affects the expression of BCL2 mRNA] (PMID 17570061)
- the compound inhibits the reaction [Hydrogen Peroxide affects the expression of BCL2 protein] (PMID 17570061)
- Melatonin inhibits the reaction [the compound results in decreased expression of BCL2 mRNA] (PMID 19220725)
- Melatonin inhibits the reaction [the compound results in decreased expression of BCL2L1 mRNA] (PMID 19220725)
- the compound inhibits the reaction [[kallidin, des-Arg(10)- binds to and results in increased activity of BDKRB1 protein] which results in increased abundance of Calcium] (PMID 22554775)
- TXN protein inhibits the reaction [the compound results in decreased expression of BIRC5 protein] (PMID 17654042)
- the compound inhibits the reaction [CALCA protein results in increased susceptibility to Nitroprusside] (PMID 8581270)
- the compound inhibits the reaction [CAPN2 protein results in increased degradation of MBP protein] (PMID 11071371)
- the compound inhibits the reaction [Hydrogen Peroxide results in increased expression of CAPN2 protein] (PMID 17570061)
- the compound inhibits the reaction [COL2A1 results in decreased expression of CASP3 protein] (PMID 35446470)
- the compound inhibits the reaction [Hydrogen Peroxide results in increased cleavage of and results in increased activity of CASP3 protein] (PMID 17570061)
- Irbesartan inhibits the reaction [the compound results in increased expression of CASP3 mRNA] (PMID 29523851)
- Melatonin inhibits the reaction [the compound results in increased activity of CASP3 protein] (PMID 19220725)
- Omeprazole inhibits the reaction [the compound results in increased activity of CASP3 protein] (PMID 19251492)
- paeonol inhibits the reaction [the compound results in increased expression of CASP3 mRNA] (PMID 30580614)
- Pantoprazole inhibits the reaction [the compound results in increased activity of CASP3 protein] (PMID 18853145)
- polaprezinc inhibits the reaction [the compound results in increased activity of CASP3 protein] (PMID 11043455)
- Ranitidine inhibits the reaction [the compound results in increased expression of CASP3 mRNA] (PMID 29523851, 30580614)
- Ranitidine inhibits the reaction [the compound results in increased expression of CASP3 protein] (PMID 28648817)
- rebamipide inhibits the reaction [the compound results in increased activity of CASP3 protein] (PMID 16184425)
- Silymarin inhibits the reaction [the compound results in increased expression of CASP3 protein] (PMID 28648817)
- sulglicotide inhibits the reaction [the compound results in increased activity of CASP3 protein] (PMID 17657623)
- the compound inhibits the reaction [COL2A1 results in decreased expression of CASP9 protein] (PMID 35446470)
- Melatonin inhibits the reaction [the compound results in increased activity of CASP9 protein] (PMID 19220725)
- rebamipide inhibits the reaction [the compound results in increased activity of CASP9 protein] (PMID 16184425)
- Allopurinol inhibits the reaction [the compound results in decreased activity of CAT protein] (PMID 12566098)
- Amiodarone inhibits the reaction [the compound results in increased activity of CAT protein] (PMID 18087811)
- Arginine inhibits the reaction [the compound results in decreased activity of CAT protein] (PMID 37483153)
- Ascorbic Acid inhibits the reaction [the compound results in increased activity of CAT protein] (PMID 18726076)
- beta Carotene inhibits the reaction [the compound results in decreased expression of CAT protein] (PMID 12500499)
- CAT protein inhibits the reaction [Hydrochloric Acid results in increased susceptibility to the compound] (PMID 1887894)
- CAT protein results in decreased susceptibility to the compound (PMID 1887894)
- Curcumin inhibits the reaction [the compound results in decreased activity of CAT protein] (PMID 17351913)
- Famotidine inhibits the reaction [the compound results in decreased activity of CAT protein] (PMID 25926722)
- Famotidine inhibits the reaction [the compound results in increased activity of CAT protein] (PMID 18726076, 19034656, 19497431)
- the compound inhibits the reaction [Carrageenan results in decreased activity of CAT protein] (PMID 34789018)
- the compound inhibits the reaction [Formaldehyde results in increased expression of CAT mRNA] (PMID 21983654)
- the compound inhibits the reaction [Freund's Adjuvant results in decreased activity of CAT protein] (PMID 25698669, 39182545)
- the compound inhibits the reaction [Vanadates results in decreased activity of CAT protein] (PMID 34431458)
- the compound promotes the reaction [morin inhibits the reaction [Freund's Adjuvant results in decreased activity of CAT protein]] (PMID 25698669)
- kolaviron inhibits the reaction [the compound results in decreased activity of CAT protein] (PMID 16397915)
- Lansoprazole inhibits the reaction [the compound results in increased activity of CAT protein] (PMID 18726076)
- Melatonin inhibits the reaction [the compound results in decreased expression of CAT protein] (PMID 12500499)
- Mirtazapine inhibits the reaction [the compound results in increased activity of CAT protein] (PMID 19034656)
- montelukast inhibits the reaction [the compound results in increased activity of CAT protein] (PMID 17895592)
- morin promotes the reaction [the compound inhibits the reaction [Freund's Adjuvant results in decreased activity of CAT protein]] (PMID 25698669)
- Quercetin promotes the reaction [Famotidine inhibits the reaction [the compound results in decreased activity of CAT protein]] (PMID 25926722)
- Ranitidine inhibits the reaction [the compound results in decreased activity of CAT protein] (PMID 16397915)
- Ranitidine inhibits the reaction [the compound results in increased activity of CAT protein] (PMID 16169175, 17895592, 18087811)
- tianeptine inhibits the reaction [the compound results in increased activity of CAT protein] (PMID 19497431)
- usnic acid inhibits the reaction [the compound results in increased activity of CAT protein] (PMID 16169175)
- Zinc inhibits the reaction [the compound results in decreased activity of CAT protein] (PMID 12566098)
- cobaltiprotoporphyrin inhibits the reaction [the compound results in increased expression of CCL2 mRNA] (PMID 23892052)
- Gallic Acid analog inhibits the reaction [the compound results in increased expression of CCL2 mRNA] (PMID 23892052)
- the compound inhibits the reaction [Freund's Adjuvant results in increased expression of CCL2 mRNA] (PMID 25698669)
- the compound inhibits the reaction [Freund's Adjuvant results in increased expression of CCL2 protein] (PMID 25698669)
- the compound promotes the reaction [morin inhibits the reaction [Freund's Adjuvant results in increased expression of CCL2 protein]] (PMID 25698669)
- [morin co-treated with the compound] inhibits the reaction [Freund's Adjuvant results in increased expression of CCL2 mRNA] (PMID 25698669)
- morin promotes the reaction [the compound inhibits the reaction [Freund's Adjuvant results in increased expression of CCL2 protein]] (PMID 25698669)
- zinc protoporphyrin promotes the reaction [the compound results in increased expression of CCL2 mRNA] (PMID 23892052)
- the compound inhibits the reaction [FGF2 protein results in increased expression of CCND1 protein] (PMID 11170841)
- the compound inhibits the reaction [FGF2 protein results in increased expression of CCNE1 protein] (PMID 11170841)
- Duloxetine Hydrochloride inhibits the reaction [the compound results in increased expression of CD48 protein] (PMID 38701902)
- myricetin inhibits the reaction [the compound results in decreased expression of CLDN1 mRNA] (PMID 33276066)
- myricetin inhibits the reaction [the compound results in decreased expression of CLDN1 protein] (PMID 33276066)
- Quercetin inhibits the reaction [the compound results in decreased expression of CLDN1 mRNA] (PMID 33276066)
- Quercetin inhibits the reaction [the compound results in decreased expression of CLDN1 protein] (PMID 33276066)
- the compound inhibits the reaction [COL2A1 protein results in increased secretion of Dinoprostone] (PMID 35446470)
- the compound inhibits the reaction [COL2A1 protein results in increased secretion of IL6 protein] (PMID 35446470)
- the compound inhibits the reaction [COL2A1 protein results in increased secretion of TNF protein] (PMID 35446470)
- the compound inhibits the reaction [COL2A1 results in increased activity of MPO protein] (PMID 35446470)
- the compound inhibits the reaction [COL2A1 results in increased activity of PTGS2 protein] (PMID 35446470)
- the compound inhibits the reaction [COL2A1 results in increased secretion of CP protein] (PMID 35446470)
- the compound inhibits the reaction [COL2A1 results in increased secretion of CRP protein] (PMID 35446470)
- [the compound co-treated with morin] inhibits the reaction [Freund's Adjuvant results in increased expression of CP protein] (PMID 25698669)
- the compound inhibits the reaction [Freund's Adjuvant results in increased expression of CP protein] (PMID 25698669)
- the compound inhibits the reaction [IL1B protein results in increased secretion of CRH protein] (PMID 11852909)
- the compound inhibits the reaction [IL6 protein results in increased secretion of CRH protein] (PMID 11852909)
- the compound inhibits the reaction [Lipopolysaccharides results in increased secretion of CRH protein] (PMID 11852909)
- the compound inhibits the reaction [TNF protein results in increased secretion of CRH protein] (PMID 11852909)
- the compound inhibits the reaction [Carrageenan results in increased expression of CRP protein] (PMID 34789018)
- the compound promotes the reaction [sodium arsenite results in increased expression of CRYAB mRNA] (PMID 8591993)
- the compound promotes the reaction [sodium arsenite results in increased expression of CRYAB protein] (PMID 8591993)
- 1-(4-chlorobenzoyl)-5-methoxy-2-1H-indole-3-acetic acid 3-(nitrooxymethyl)phenyl ester inhibits the reaction [the compound results in increased expression of CTNNB1 protein] (PMID 16818512)
- nitroaspirin inhibits the reaction [the compound results in increased expression of CTNNB1 protein] (PMID 16818512)
- [morin co-treated with the compound] inhibits the reaction [Freund's Adjuvant results in increased activity of CTSD protein] (PMID 25698669)
- candesartan inhibits the reaction [the compound results in increased expression of CXCL1 protein] (PMID 17763956)
- Lansoprazole inhibits the reaction [the compound results in increased expression of CXCL1 mRNA] (PMID 16328016)
- Lansoprazole inhibits the reaction [the compound results in increased expression of CXCL1 protein] (PMID 16328016)
- Irbesartan inhibits the reaction [the compound results in decreased expression of DDAH1 mRNA] (PMID 29523851)
- Ranitidine inhibits the reaction [the compound results in decreased expression of DDAH1 mRNA] (PMID 29523851)
- rebamipide inhibits the reaction [the compound results in increased expression of DHFR mRNA] (PMID 18299717)
- rebamipide inhibits the reaction [the compound results in increased expression of DIO2 mRNA] (PMID 16184411)
- EDN1 protein inhibits the reaction [phosphoramidon inhibits the reaction [the compound results in increased activity of ECE1 protein]] (PMID 16280098)
- phosphoramidon inhibits the reaction [the compound results in increased activity of ECE1 protein] (PMID 16280098)
- phosphoramidon inhibits the reaction [the compound results in increased expression of ECE1 protein] (PMID 11145282)
- EDN1 protein inhibits the reaction [phosphoramidon inhibits the reaction [the compound results in increased expression of EDN1 protein]] (PMID 16280098)
- EDN1 protein promotes the reaction [the compound results in increased expression of LEP protein] (PMID 16280098)
- phosphoramidon inhibits the reaction [the compound results in increased expression of EDN1 protein] (PMID 11145282, 16280098)
- Sucralfate inhibits the reaction [the compound results in increased expression of EDN1 protein] (PMID 10423059)
- Irbesartan inhibits the reaction [the compound results in increased expression of EGFR mRNA] (PMID 29523851)
- Ranitidine inhibits the reaction [the compound results in increased expression of EGFR mRNA] (PMID 29523851)
- EPO protein inhibits the reaction [the compound results in increased activity of MPO protein] (PMID 20723003)
- FGF10 protein results in decreased susceptibility to the compound (PMID 11052999)
- the compound inhibits the reaction [FGF2 protein results in increased phosphorylation of RB1 protein] (PMID 11170841)
- the compound inhibits the reaction [FGF7 protein results in increased secretion of Dinoprostone] (PMID 16169897)
- rebamipide inhibits the reaction [the compound results in increased expression of FKBP1A mRNA] (PMID 18299717)
- the compound affects the reaction [Lipopolysaccharides results in increased expression of FOS protein] (PMID 12646303)
- the compound inhibits the reaction [Vanadates results in decreased expression of FSHB protein] (PMID 34431458)
- rebamipide inhibits the reaction [the compound results in increased expression of GADD45A mRNA] (PMID 16184411, 18299717)
- the compound inhibits the reaction [Lipopolysaccharides affects the expression of GHRL protein] (PMID 16959954)
- rebamipide inhibits the reaction [the compound results in increased expression of GOSR1 mRNA] (PMID 16184411)
- the compound inhibits the reaction [Formaldehyde results in increased expression of GPX3 mRNA] (PMID 21983654)
- rebamipide inhibits the reaction [the compound results in increased expression of GPX3 mRNA] (PMID 18299717)
- Allopurinol inhibits the reaction [the compound results in decreased activity of GSR protein] (PMID 12566098)
- LEP protein inhibits the reaction [the compound results in decreased activity of GSR protein] (PMID 18181030)
- Zinc inhibits the reaction [the compound results in decreased activity of GSR protein] (PMID 12566098)
- Gallic Acid analog inhibits the reaction [the compound results in increased expression of and results in increased activity of HMOX1 protein] (PMID 23892052)
- the compound inhibits the reaction [Carrageenan results in decreased expression of HMOX1 mRNA] (PMID 34789018)
- the compound results in increased expression of and results in increased activity of HMOX1 protein (PMID 23892052, 25110317)
- paeonol inhibits the reaction [the compound results in decreased expression of HMOX1 mRNA] (PMID 30580614)
- Ranitidine inhibits the reaction [the compound results in decreased expression of HMOX1 mRNA] (PMID 30580614)
- the compound inhibits the reaction [Thioacetamide results in increased expression of HSBP1 protein] (PMID 17103249)
- cobaltiprotoporphyrin inhibits the reaction [the compound results in increased expression of ICAM1 mRNA] (PMID 23892052)
- Gallic Acid analog inhibits the reaction [the compound results in increased expression of ICAM1 mRNA] (PMID 23892052)
- the compound inhibits the reaction [Carrageenan results in increased expression of ICAM1 protein] (PMID 34789018)
- zinc protoporphyrin promotes the reaction [the compound results in increased expression of ICAM1 mRNA] (PMID 23892052)
- the compound inhibits the reaction [[IFNG protein co-treated with Lipopolysaccharides] results in increased abundance of Dinoprostone] (PMID 12911628)
- the compound inhibits the reaction [[IFNG protein co-treated with Lipopolysaccharides] results in increased abundance of Nitric Oxide] (PMID 12911628)
- the compound inhibits the reaction [Carrageenan results in increased expression of IL10 mRNA] (PMID 19735303)
- the compound inhibits the reaction [Freund's Adjuvant results in decreased expression of IL10 protein] (PMID 39182545)
- the compound inhibits the reaction [Freund's Adjuvant results in increased expression of IL17A mRNA] (PMID 25698669)
- [morin co-treated with the compound] inhibits the reaction [Freund's Adjuvant results in increased expression of IL17A mRNA] (PMID 25698669)
- Duloxetine Hydrochloride inhibits the reaction [the compound results in increased expression of IL1A protein] (PMID 38701902)
- aliskiren inhibits the reaction [the compound results in increased expression of IL1B mRNA] (PMID 27645307)
- cobaltiprotoporphyrin inhibits the reaction [the compound results in increased expression of IL1B mRNA] (PMID 23892052)
- Famotidine inhibits the reaction [the compound results in increased expression of IL1B mRNA] (PMID 27645307)
- Gallic Acid analog inhibits the reaction [the compound results in increased expression of IL1B mRNA] (PMID 23892052)
- the compound inhibits the reaction [Carrageenan results in increased expression of IL1B mRNA] (PMID 34789018)
- the compound inhibits the reaction [Carrageenan results in increased expression of IL1B protein] (PMID 34789018)
- the compound inhibits the reaction [Formaldehyde results in increased expression of IL1B protein] (PMID 21983654)
- the compound inhibits the reaction [Freund's Adjuvant results in increased expression of IL1B protein] (PMID 25698669, 39182545)
- the compound inhibits the reaction [IL1B protein results in increased abundance of Dinoprostone] (PMID 11286988)
- the compound promotes the reaction [Acetic Acid results in increased expression of IL1B protein] (PMID 11376495)
- the compound promotes the reaction [morin inhibits the reaction [Freund's Adjuvant results in increased expression of IL1B protein]] (PMID 25698669)
- [morin co-treated with the compound] inhibits the reaction [Freund's Adjuvant results in increased expression of IL1B mRNA] (PMID 25698669)
- morin promotes the reaction [the compound inhibits the reaction [Freund's Adjuvant results in increased expression of IL1B protein]] (PMID 25698669)
- paeonol inhibits the reaction [the compound results in increased expression of IL1B mRNA] (PMID 30580614)
- Pentoxifylline inhibits the reaction [the compound results in increased expression of IL1B protein] (PMID 16133968)
- Ranitidine inhibits the reaction [the compound results in increased expression of IL1B mRNA] (PMID 30580614)
- Theophylline inhibits the reaction [the compound results in increased expression of IL1B protein] (PMID 16133968)
- TNF protein affects the reaction [the compound results in increased expression of IL1B protein] (PMID 16133968)
- zinc protoporphyrin promotes the reaction [the compound results in increased expression of IL1B mRNA] (PMID 23892052)
- Ranitidine inhibits the reaction [the compound results in increased expression of IL4 protein] (PMID 29523851)
- Sucralfate inhibits the reaction [the compound results in decreased expression of IL4 protein] (PMID 10423059)
- the compound inhibits the reaction [Freund's Adjuvant results in increased expression of IL6 mRNA] (PMID 25698669)
- [morin co-treated with the compound] inhibits the reaction [Freund's Adjuvant results in increased expression of IL6 mRNA] (PMID 25698669)
- Ranitidine inhibits the reaction [the compound results in increased expression of IL6 protein] (PMID 28648817)
- Silymarin inhibits the reaction [the compound results in increased expression of IL6 protein] (PMID 28648817)
- the compound inhibits the reaction [Freund's Adjuvant results in increased expression of JUN mRNA] (PMID 25698669)
- the compound results in decreased expression of and results in decreased phosphorylation of JUN protein (PMID 32128977)
- [morin co-treated with the compound] inhibits the reaction [Freund's Adjuvant results in increased expression of JUN mRNA] (PMID 25698669)
- the compound inhibits the reaction [KNG1 protein promotes the reaction [Capsaicin results in increased secretion of TAC1 protein]] (PMID 16696851)
- BQ 610 inhibits the reaction [the compound results in increased expression of LEP protein] (PMID 16280098)
- the compound inhibits the reaction [Vanadates results in decreased expression of LHB protein] (PMID 34431458)
- the compound inhibits the reaction [Freund's Adjuvant results in increased phosphorylation of MAPK1 protein] (PMID 39182545)
- the compound inhibits the reaction [Carrageenan results in increased expression of MAPK14 mRNA] (PMID 34789018)
- the compound inhibits the reaction [Freund's Adjuvant results in increased phosphorylation of MAPK3 protein] (PMID 39182545)

Compound: Indomethacin (MeSH D007213)
